Transport systems of one family in the Transporter Classification Database ().

Septal pore-associated proteins, SPA1 - 18 (Lai et al. 2012).
Example: SPA1 - 18 of Neurospora crassa SPA1, 569 aas SPA2, 763 aas SPA3, 1055 aas SPA4, 856 aas SPA5, 1015 aas SPA6, 584 aas SPA7, 722 aas SPA8, 598 aas SPA9, 1348 aas SPA10, 1752 aas (Dap-1) SPA11, 524 aas SPA12, 1200 aas SPA13, 1229 aas SPA14, 770 aas SPA15, 1401 aas SPA16, 792 aas SPA17, 386 aas SPA18, 1117 aas
Substrates: macromolecule
Proteins: NCU00627 (Q7SI25) - Uncharacterized protein - Neurospora crassa (strain ATCC 24698 / 74-OR23-1A / CBS 708.71 / DSM 1257 / FGSC 987); NCU02972 (Q1K949) - Uncharacterized protein - Neurospora crassa (strain ATCC 24698 / 74-OR23-1A / CBS 708.71 / DSM 1257 / FGSC 987); NCU08334 (Q7SGS8) - Uncharacterized protein - Neurospora crassa (strain ATCC 24698 / 74-OR23-1A / CBS 708.71 / DSM 1257 / FGSC 987); NCU09502 (Q7S1G9) - Uncharacterized protein - Neurospora crassa (strain ATCC 24698 / 74-OR23-1A / CBS 708.71 / DSM 1257 / FGSC 987); NCU01466 (Q7RXW5) - Uncharacterized protein - Neurospora crassa (strain ATCC 24698 / 74-OR23-1A / CBS 708.71 / DSM 1257 / FGSC 987); NCU16775 (V5IPZ0) - Uncharacterized protein - Neurospora crassa (strain ATCC 24698 / 74-OR23-1A / CBS 708.71 / DSM 1257 / FGSC 987) - 1 TMS; NCU08391 (V5IPP0) - Uncharacterized protein - Neurospora crassa (strain ATCC 24698 / 74-OR23-1A / CBS 708.71 / DSM 1257 / FGSC 987); NCU03681 (Q1K809) - Uncharacterized protein - Neurospora crassa (strain ATCC 24698 / 74-OR23-1A / CBS 708.71 / DSM 1257 / FGSC 987); NCU00929 (Q7SFB8) - Uncharacterized protein - Neurospora crassa (strain ATCC 24698 / 74-OR23-1A / CBS 708.71 / DSM 1257 / FGSC 987) - 1 TMS; dap-1 (V5IMT0) - Dim2-associated protein 1 - Neurospora crassa (strain ATCC 24698 / 74-OR23-1A / CBS 708.71 / DSM 1257 / FGSC 987); NCU02718 (V5IRI4) - Uncharacterized protein - Neurospora crassa (strain ATCC 24698 / 74-OR23-1A / CBS 708.71 / DSM 1257 / FGSC 987); NCU05723 (U9WGC6) - Uncharacterized protein - Neurospora crassa (strain ATCC 24698 / 74-OR23-1A / CBS 708.71 / DSM 1257 / FGSC 987); NCU01349 (Q1K7S9) - Uncharacterized protein - Neurospora crassa (strain ATCC 24698 / 74-OR23-1A / CBS 708.71 / DSM 1257 / FGSC 987); NCU02139 (Q7SE37) - Annexin ANXC4 - Neurospora crassa (strain ATCC 24698 / 74-OR23-1A / CBS 708.71 / DSM 1257 / FGSC 987); NCU08957 (Q7S799) - Uncharacterized protein - Neurospora crassa (strain ATCC 24698 / 74-OR23-1A / CBS 708.71 / DSM 1257 / FGSC 987); NCU10001 (Q7S0N9) - Uncharacterized protein - Neurospora crassa (strain ATCC 24698 / 74-OR23-1A / CBS 708.71 / DSM 1257 / FGSC 987); NCU03433 (Q1K5B8) - Uncharacterized protein - Neurospora crassa (strain ATCC 24698 / 74-OR23-1A / CBS 708.71 / DSM 1257 / FGSC 987); NCU06253 (Q7SB60) - Uncharacterized protein - Neurospora crassa (strain ATCC 24698 / 74-OR23-1A / CBS 708.71 / DSM 1257 / FGSC 987)

Together, these records describe The Fungal Septal Pore (FSP) Family (TC 1.Q.1).